Organism: Saccharomyces cerevisiae S288C
Source: YeastPathways SGD 22.5

Steps:
1. H+ + 2 pyruvate => (S)-2-acetolactate + CO2 (EC 2.2.1.6)
   enzyme: acetolactate synthase, encoded by ILV2 (YMR108W) + ILV6 (YCL009C)
2. (S)-2-acetolactate + NADPH + H+ => (2R)-2,3-dihydroxy-3-methylbutanoate + NADP+ (EC 1.1.1.86)
   enzyme: acetohydroxyacid reductoisomerase, encoded by ILV5 (YLR355C)
3. (2R)-2,3-dihydroxy-3-methylbutanoate => 3-methyl-2-oxobutanoate + H2O (EC 4.2.1.9)
   enzyme: dihydroxy-acid dehydratase, encoded by ILV3 (YJR016C)
4. L-glutamate + 3-methyl-2-oxobutanoate <=> L-valine + 2-oxoglutarate (EC 2.6.1.42)
   enzyme: branched-chain amino acid transaminase, encoded by BAT2 (YJR148W); evidence: PMID 8798704, 10989445, 8702755
   enzyme: L-valine:2-oxoglutarate aminotransferase, encoded by BAT1 (YHR208W); evidence: experimental, PMID 8798704, 8702755
5. 3-methyl-2-oxobutanoate + acetyl-CoA + H2O => H+ + (2S)-2-isopropylmalate + coenzyme A (EC 2.3.3.13)
   enzyme: alpha-isopropylmalate synthase, minor isozyme, encoded by LEU9 (YOR108W)
   enzyme: alpha-isopropylmalate synthase, encoded by LEU4 (YNL104C)
6. (2S)-2-isopropylmalate <=> (2R,3S)-3-isopropylmalate (EC 4.2.1.33)
   enzyme: isopropylmalate isomerase, encoded by LEU1 (YGL009C)
7. (2R,3S)-3-isopropylmalate + NAD+ => 4-methyl-2-oxopentanoate + CO2 + NADH (EC 1.1.1.85)
   no enzyme is linked to this step in the database
8. L-glutamate + 4-methyl-2-oxopentanoate <=> L-leucine + 2-oxoglutarate (EC 2.6.1.6, 2.6.1.42)
   enzyme: branched-chain amino acid transaminase, encoded by BAT2 (YJR148W); evidence: PMID 8798704, 10989445, 8702755
   enzyme: L-leucine:2-oxoglutarate aminotransferase, encoded by BAT1 (YHR208W); evidence: experimental, PMID 8798704, 8702755
9. L-threonine => 2-oxobutanoate + ammonium (EC 4.3.1.19)
   enzyme: threonine ammonia-lyase, encoded by ILV1 (YER086W)
   enzyme: L-threonine deaminase, encoded by CHA1 (YCL064C)
10. H+ + pyruvate + 2-oxobutanoate => (S)-2-aceto-2-hydroxybutanoate + CO2 (EC 2.2.1.6)
   enzyme: acetolactate synthase, encoded by ILV2 (YMR108W) + ILV6 (YCL009C)
11. H+ + (S)-2-aceto-2-hydroxybutanoate + NADPH => (R)-2,3-dihydroxy-3-methylpentanoate + NADP+ (EC 1.1.1.86)
   enzyme: acetohydroxyacid reductoisomerase, encoded by ILV5 (YLR355C)
12. (R)-2,3-dihydroxy-3-methylpentanoate => (S)-3-methyl-2-oxopentanoate + H2O (EC 4.2.1.9)
   enzyme: dihydroxy-acid dehydratase, encoded by ILV3 (YJR016C)
13. L-glutamate + (S)-3-methyl-2-oxopentanoate <=> L-isoleucine + 2-oxoglutarate (EC 2.6.1.42)
   enzyme: branched-chain amino acid transaminase, encoded by BAT2 (YJR148W); evidence: PMID 8798704, 10989445, 8702755
   enzyme: L-isoleucine:2-oxoglutarate aminotransferase, encoded by BAT1 (YHR208W); evidence: experimental, PMID 8798704, 8702755

Genes (12): ILV2, ILV6, ILV5, ILV3, BAT2, BAT1, LEU9, LEU4, LEU1, ILV1, CHA1, LEU2

The pathway described above is: superpathway of branched chain amino acid biosynthesis

Identifier: BRANCHED-CHAIN-AA-SYN-PWY-1
Synonyms: superpathway of L-leucine, L-valine, and L-isoleucine biosynthesis
Pathway class: Amino Acid Biosynthesis
Sub-pathways: L-valine biosynthesis; L-isoleucine biosynthesis I (from threonine); L-leucine biosynthesis
References: PMID 12626680, 8798704, 22419079, 25408465

Summary:
The biosynthesis of branched-chain amino acids (BCAA) in S. cerevisiae involves a common pathway that metabolizes pyruvate to valine or -ketobutyrate (derived from threonine) to isoleucine. This pathway occurs in the mitochondrion until the final step, where the immediate precursor to valine or isoleucine is converted to its respective amino acid either in the mitochondrion (via Bat1p) or the cytosol (via Bat2p). In a branch of the common pathway, valines immediate precursor can instead be converted to -isopropylmalate via -isopropylmalate synthase (Leu4p and Leu9p), which is subsequently exported to the cytosol and metabolized to leucine in three additional steps.

Many genes in the common pathway of BCAA biosynthesis are induced by Gcn4 in response to starvation for any amino acid. Additionally, the flow of substrates into valine, isoleucine, or leucine biosynthesis is controlled depending on the concentration of each of the three amino acids. Threonine deaminase (Ilv1p), which converts threonine to -ketobutyrate for isoleucine biosynthesis, is inhibited by high concentrations of isoleucine. This inhibition is reversed by valine; however, high concentrations of both isoleucine and valine will also result in inhibition. Acetohydroxyacid synthase (AHAS; Ilv2p), which catalyzes the first step in the common pathway of BCAA biosynthesis, is subject to feedback inhibition by valine. Likewise, -isopropylmalate synthase (Leu4p and Leu9p) is also feedback inhibited by its end product, leucine.

Although fungi, eubacteria, archaebacteria, and green plants possess pathways for BCAA biosynthesis, mammals do not. Because of this, identifying inhibitors that target BCAA biosynthesis has been a subject of interest in the development of antimicrobial agents.

References: [PMID 12626680][PMID 8798704][PMID 22419079][PMID 25408465]
